Pathway: 1,6-anhydro-N-acetylmuramate degradation
Organism: Coxiella burnetii (strain CbuG_Q212) (Coxiella burnetii (strain Q212))

Class: Amino-sugar metabolism

Member: Anhydro-N-acetylmuramic acid kinase, gene anmK (CbuG_1833), UniProt B6J2L3, EC 2.7.1.170
  1,6-anhydro-N-acetyl-beta-muramate + ATP + H2O = N-acetyl-D-muramate 6-phosphate + ADP + H(+) [RHEA:24952]
  Function: Catalyzes the specific phosphorylation of 1,6-anhydro-N-acetylmuramic acid (anhMurNAc) with the simultaneous cleavage of the 1,6-anhydro ring, generating MurNAc-6-P. Is required for the utilization of anhMurNAc either imported from the medium or derived from its own cell wall murein, and thus plays a role in cell wall recycling.
  Evidence for the pathway: by sequence model
